Relations of Homo sapiens RPS12P22 in Comparative Toxicogenomics Database, through Pathway Commons

RPS12P22 is affected by Zinc deficiency [PMID 22171008]; butan-1-ol [PMID 29432896]; chloropicrin [PMID 26352163].